(6Z,9Z,12Z,15Z,18Z,21Z)-3-Oxotetracosahexa-6,9,12,15,18,21-enoyl-CoA (cpd15092) in ModelSEED biochemistry

formula C45H64N7O18P3S, charge -4, mass 1116.0; SMILES CC/C=C\C/C=C\C/C=C\C/C=C\C/C=C\C/C=C\CCC(=O)CC(=O)SCCNC(=O)CCNC(=O)[C@H](O)C(C)(C)COP(=O)([O-])OP(=O)([O-])OC[C@H]1O[C@@H](n2cnc3c(N)ncnc32)[C@H](O)[C@@H]1OP(=O)([O-])[O-]; InChIKey DNHDPAXPQGYGIJ-KWFBMMABSA-J

Synonyms: (6Z,9Z,12Z,15Z,18Z,21Z)-3-ketotetracosahexaenoyl-CoA(4-); (6Z,9Z,12Z,15Z,18Z,21Z)-3-ketotetracosahexaenoyl-coenzyme A(4-); (6Z,9Z,12Z,15Z,18Z,21Z)-3-oxotetracosa-6,9,12,15,18,21-hexaenoyl-CoA; (6Z,9Z,12Z,15Z,18Z,21Z)-3-oxotetracosahexaenoyl-CoA; (6Z,9Z,12Z,15Z,18Z,21Z)-3-oxotetracosahexaenoyl-coenzyme A(4-); 3'-phosphonatoadenosine 5'-{3-[(3R)-3-hydroxy-2,2-dimethyl-4-({3-[(2-{[(6Z,9Z,12Z,15Z,18Z,21Z)-3-oxotetracosacosa-6,9,12,15,18,21-hexaenoyl]sulfanyl}ethyl)amino]-3-oxopropyl}amino)-4-oxobutyl] diphosphate}; 3-keto-(6Z,9Z,12Z,15Z,18Z,21Z)-tetracosahexanoyl-CoA(4-); 3-oxo-(6Z,9Z,12Z,15Z,18Z,21Z)-tetracosahexaenoyl-CoA

KEGG C16376; MetaCyc CPD-17388; ChEBI 74304

Formed in:
- NAD + (6Z,9Z,12Z,15Z,18Z,21Z)-3-Hydroxytetracosahexa-6,9,12,15,18,21- enoyl-CoA <=> NADH + H+ + (6Z,9Z,12Z,15Z,18Z,21Z)-3-Oxotetracosahexa-6,9,12,15,18,21-enoyl-CoA (rxn07726, EC 1.1.1.211)
- Acetyl-CoA + (4Z,7Z,10Z,13Z,16Z,19Z)-Docosahexaenoyl-CoA <=> CoA + (6Z,9Z,12Z,15Z,18Z,21Z)-3-Oxotetracosahexa-6,9,12,15,18,21-enoyl-CoA (rxn07727, EC 2.3.1.16)
- NAD + (3S,6Z,9Z,12Z,15Z,18Z,21Z)-3-hydroxytetracosa-6,9,12,15,18,21-hexaenoyl-CoA <=> NADH + H+ + (6Z,9Z,12Z,15Z,18Z,21Z)-3-Oxotetracosahexa-6,9,12,15,18,21-enoyl-CoA (rxn41893)
- H+ + Malonyl-CoA + (4Z,7Z,10Z,13Z,16Z,19Z)-Docosahexaenoyl-CoA <=> CoA + CO2 + (6Z,9Z,12Z,15Z,18Z,21Z)-3-Oxotetracosahexa-6,9,12,15,18,21-enoyl-CoA (rxn50577)